Pathway figure: NADPH oxidases: key modulators in aging and age-related cardiovascular diseases?
Paper: NADPH oxidases: key modulators in aging and age-related cardiovascular diseases?. Sanghamitra Sahoo, et al. Clin Sci (Lond). ;130(5):317-335. PMC4818578, F2
Text mining of the figure suggests these Homo sapiens genes: PAH, NOX4, NOX5, ICAM1, VCAM1, NOX1, CAV1, IGF1, MTOR

Caption: Summary of the effects of hypertension, atherosclerosis and PAH on age-related redox-sensitive signalling pathways linked to the different vascular cells comprising the vessel wall (intima: endothelial cells; media: VSMCs; adventitia: fibroblasts/myofibroblasts) as a consequence of Nox-derived ROS. Arrows depict either increased or decreased protein expression or signalling pathway activation. A question mark (?) depicts a potential effect wherein more conclusive evidence is required to fully support the observations in the literature.
